Transport systems of one family in the Transporter Classification Database (α-Type Channels).

The viral small hydrophobic protein (V-SHP; hRSV-SH) of 64 aas with 1 TMS, It forms a pentameric ion conducting pore in the membrane (Surya and Torres 2015) that transports monovalent cations (Hyser and Estes 2015). The SH protein has two protonatable His residues in its transmembrane domain that are oriented facing the lumen of the channel. Their protonation may serve as a pH sensor, to promote electrostatic repulsion and reduced oligomer stability at low pH (Surya and Torres 2015). Pyronin B can reduce SH channel activity, and its likely binding site on the SH protein channel has been identified. Black lipid membrane experiments confirmed that protonation of both histidine residues reduces stability and channel activity (Li et al. 2014). Water transport was observed with histidine residues of five chains (His22 and His51) playing a key role in pore permeability (Araujo et al. 2016). The assembly of the transmembrane domains of viral channel-forming proteins and peptide drug screening has been achieved using a docking approach (Huang and Fischer 2022).
Example: SH protein of human respiratory syncytial virus (P04852) [Animal virus]
Substrates: monoatomic monocation
Protein: SH (P04852) - Small hydrophobic protein - Human respiratory syncytial virus A (strain S-2) (HRSV-S2) - 1 TMS - Virion membrane / Single-pass type II membrane protein
PMIDs: 3879976, 7747420, 9035372, 2649692, 15105532, 15659757, 17494063, 18036342, 18369195

BSV small hydrophobic (SH) protein of 81 aas (Karger et al. 2001).
Example: SH of bovine respiratory syncytial virus [Viruses]
Substrates: ion
Protein: Q9YS26 - Small hydrophobic protein - Bovine respiratory syncytial virus - 1 TMS

Small hydrophobic viroporin protein (SH), also called small protein 1A, of 65 aas and 1 TMS. Forms a proton-selective cation channel that may also be capable of transporting Na+ and K+, playing a role in budding and /or virus entry (Scott and Griffin 2015). May also play a role in counteracting host innate immunity (Russell et al. 2015). The SH protein is stable in its pentameric membrane-integrated form. Simulations also showed the presence of water molecules within the bilayer by density distribution, thus confirming that the SH protein is a viroporin (Araujo et al. 2016).
Example: Viroporin SH of human respiratory syncytial virus B
Substrates: ion
Protein: SH (O36632) - Small hydrophobic protein - Human respiratory syncytial virus B (strain B1) - 1 TMS - Virion membrane / Single-pass type II membrane protein

Name of this entry: The Viral Small Hydrophobic Viroporin (V-SH) Family (TC 1.A.68).